# mifM regulon

Organism: Bacillus subtilis subsp. subtilis str. 168
Source: Abasy Atlas

Repressed targets (2):
- mifM (BSU23880), regulator of OxaAB translation: weak evidence
- misCB (BSU23890), Sec-independent factor for membrane protein insertion (YidC/SpoIIIJ family): weak evidence

Regulator gene: BSU23880, regulator of OxaAB translation
